DUSP2: innate immunity interactions
Curated in InnateDB. Organism: Homo sapiens.

EP300 interacts with DUSP2 (physical association; DUSP2 dna). chromatin immunoprecipitation assays, T cell, T-lymphocyte cell line, PMID 15286281